Agpat6 (Glycerol-3-phosphate acyltransferase 4, Q8K2C8), Mus musculus

Lipid metabolism enzyme curated in SwissLipids (SLP:000000104). Curated reactions: 1.

- hexadecanoyl-CoA + sn-glycerol 3-phosphate => 1-hexadecanoyl-sn-glycero-3-phosphate + CoA [RHEA:35724]